One subsystem of Kulyashov2020 - Genome-Scale Metabolic Model for Geobacillus icigianus (BioModels BIOMD0000001091), a genome-scale metabolic model of Geobacillus icigianus: 1 reaction and 2 genes.
The model assigns no subsystems; reactions are grouped by the KEGG pathway of their KEGG reaction, so a group may be only a fragment of its pathway.

1. S-Adenosyl-L-methionine:16-methoxy-2,3-dihydro-3-hydroxytabersonine N-methyltransferase, EC 2.1.1.99
   S-Adenosyl-L-methionine + 16-Methoxy-2,3-dihydro-3-hydroxytabersonine <-> S-Adenosyl-homocysteine + Deacetoxyvindoline + H+  (cytosol)
   Genes: EP10_07475 and KFX34156.1

Subsystem: Indole alkaloid biosynthesis